L-alanyl-L-alanine(out) + 2 H(+)(out) = L-alanyl-L-alanine(in) + 2 H(+)(in)
Rhea reaction RHEA:76183

Left side:
- L-alanyl-L-alanine [Ala-Ala zwitterion] (outside): CHEBI:195181; formula C6H12N2O3, charge 0; SMILES C[C@H]([NH3+])C(=O)N[C@@H](C)C(=O)[O-]
- 2 x H(+) [hydron] (outside): CHEBI:15378; formula H, charge 1; SMILES [H+]
Right side:
- L-alanyl-L-alanine [Ala-Ala zwitterion] (inside): CHEBI:195181; formula C6H12N2O3, charge 0; SMILES C[C@H]([NH3+])C(=O)N[C@@H](C)C(=O)[O-]
- 2 x H(+) [hydron] (inside): CHEBI:15378; formula H, charge 1; SMILES [H+]
Reaction SMILES (left to right): C[C@H]([NH3+])C(=O)N[C@@H](C)C(=O)[O-].[H+].[H+]>>C[C@H]([NH3+])C(=O)N[C@@H](C)C(=O)[O-].[H+].[H+]
Status: approved, transport across a membrane, chemically balanced.
Specific form of: a dipeptide(out) + 2 H(+)(out) = a dipeptide(in) + 2 H(+)(in) (RHEA:76179)

Enzymes curated in Swiss-Prot (5 proteins, 5 organisms):
- Rattus norvegicus (Rat): Slc15a2, Solute carrier family 15 member 2 (Q63424; physiological direction left-to-right; experimental; PMID:34433568)
- Danio rerio (Zebrafish) (Brachydanio rerio): slc15a2, Solute carrier family 15 member 2 (B0S6T2; physiological direction left-to-right; by similarity)
- Homo sapiens (Human): SLC15A2, Solute carrier family 15 member 2 (Q16348; physiological direction left-to-right; by similarity)
- Mus musculus (Mouse): Slc15a2, Solute carrier family 15 member 2 (Q9ES07; physiological direction left-to-right; by similarity)
- Oryctolagus cuniculus (Rabbit): SLC15A2, Solute carrier family 15 member 2 (P46029; physiological direction left-to-right; by similarity)

Literature: PMID:34433568
